UDP-N-acetyl-alpha-D-glucosamine biosynthesis in Thermosipho melanesiensis (strain DSM 12029 / CIP 104789 / BI429)

Class: Nucleotide-sugar biosynthesis

Sub-pathway: N-acetyl-alpha-D-glucosamine 1-phosphate from alpha-D-glucosamine 6-phosphate (route II)
Step 2 of 2: Bifunctional protein GlmU, gene glmU (Tmel_0160), UniProt A6LJD6, EC 2.7.7.23, 2.3.1.157
  alpha-D-glucosamine 1-phosphate + acetyl-CoA = N-acetyl-alpha-D-glucosamine 1-phosphate + CoA + H(+) [RHEA:13725]
  N-acetyl-alpha-D-glucosamine 1-phosphate + UTP + H(+) = UDP-N-acetyl-alpha-D-glucosamine + diphosphate [RHEA:13509]
  Cofactors: Mg(2+)
  Location: Cytoplasm
  Evidence for the pathway: by sequence model

Sub-pathway: UDP-N-acetyl-alpha-D-glucosamine from N-acetyl-alpha-D-glucosamine 1-phosphate
Step 1 of 1: Bifunctional protein GlmU, gene glmU (Tmel_0160), UniProt A6LJD6, EC 2.7.7.23, 2.3.1.157
  alpha-D-glucosamine 1-phosphate + acetyl-CoA = N-acetyl-alpha-D-glucosamine 1-phosphate + CoA + H(+) [RHEA:13725]
  N-acetyl-alpha-D-glucosamine 1-phosphate + UTP + H(+) = UDP-N-acetyl-alpha-D-glucosamine + diphosphate [RHEA:13509]
  Cofactors: Mg(2+)
  Location: Cytoplasm
  Evidence for the pathway: by sequence model
